MNXR158348: Palmitoyl Coenzyme A Hydrolase

Reaction: (4Z,7Z,10Z,13Z,16Z)-docosapentaenoyl-CoA + H2O = (4Z,7Z,10Z,13Z,16Z)-docosapentaenoate + H(+) + CoA
Mass and charge balanced.
Compounds:
- (4Z,7Z,10Z,13Z,16Z)-docosapentaenoyl-CoA (MNXM1106061; chebi:76368), C43H64N7O17P3S, charge -4, SMILES CCCCC/C=C\C/C=C\C/C=C\C/C=C\C/C=C\CCC(=O)SCCNC(=O)CCNC(=O)[C@H](O)C(C)(C)COP(=O)([O-])OP(=O)([O-])OC[C@H]1O[C@@H](N2C=NC3=C2N=CN=C3N)[C@H](O)[C@@H]1OP(=O)([O-])[O-]
- H2O (WATER; mnx:WATER), H2O, charge 0, SMILES [H]O[H]
- (4Z,7Z,10Z,13Z,16Z)-docosapentaenoate (MNXM11427; chebi:77226), C22H33O2, charge -1, SMILES CCCCC/C=C\C/C=C\C/C=C\C/C=C\C/C=C\CCC(=O)[O-]
- H(+) (MNXM1; mnx:PROTON), H, charge 1, SMILES [H+]
- CoA (MNXM727276; chebi:57287), C21H32N7O16P3S, charge -4, SMILES CC(C)(COP(=O)([O-])OP(=O)([O-])OC[C@H]1O[C@@H](N2C=NC3=C2N=CN=C3N)[C@H](O)[C@@H]1OP(=O)([O-])[O-])[C@@H](O)C(=O)NCCC(=O)NCCS

The same reaction in each source database:
- BiGG HMR_0426 (Palmitoyl Coenzyme A Hydrolase): Coenzyme A + H+ + Docosa-4,7,10,13,16-pentaenoic acid (n-6) = H2O H2O + Docosa-4,7,10,13,16-pentaenoyl coenzyme A
